RRAGB: innate immunity interactions
Curated in InnateDB. Organism: Homo sapiens.

- RPTOR interacts with RRAGB (physical association). anti tag coimmunoprecipitation, kidney cell line, PMID 18497260; affinity chromatography technology, PMID 21981924; affinity chromatography technology, PMID 18497260; affinity chromatography technology, PMID 24337580
- RRAGB interacts with MTOR (physical association). anti tag coimmunoprecipitation, kidney cell line, PMID 18497260; affinity chromatography technology, PMID 24337580
- RRAGD interacts with RRAGB (physical association). anti tag coimmunoprecipitation, kidney cell line, PMID 18497260; affinity chromatography technology, PMID 11073942; affinity chromatography technology, PMID 18497260; affinity chromatography technology, PMID 22424946; affinity chromatography technology, PMID 24337580